Mastadenovirus preterminal protein
KEGG ortholog K26011
Symbol: PTP

[Pathways]
* Virion - Adenovirus (map03267)

[Functional classification]
* KEGG Orthology (KO) > Brite Hierarchies > Viral protein families > Viral proteins
* Viral proteins > dsDNA viruses > Human adenovirus

[References]
* Ishiko H et al. Novel human adenovirus causing nosocomial epidemic keratoconjunctivitis. J Clin Microbiol 46:2002-8 (2008) PMID:18385435
* Pronk R et al. Adenovirus DNA replication: the function of the covalently bound terminal protein. Chromosoma 102:S39-45 (1992) PMID:1291241
